Enzyme class EC 2.4.99.-: Transferases > Glycosyltransferases > Transferring other glycosyl groups

Members:

- EC 2.4.99.1: Transferred entry: 2.4.3.1 (beta-galactoside alpha-(2,6)-sialyltransferase)
- EC 2.4.99.2: Transferred entry: 2.4.3.2 (beta-D-galactosyl-(1->3)-N-acetyl-beta-D-galactosaminide alpha-2,3-sialyltransferase)
- EC 2.4.99.3: Transferred entry: 2.4.3.3 (alpha-N-acetylgalactosaminide alpha-2,6-sialyltransferase)
- EC 2.4.99.4: Transferred entry: 2.4.3.4 (beta-galactoside alpha-2,3-sialyltransferase)
- EC 2.4.99.5: Transferred entry: 2.4.3.5 (galactosyldiacylglycerol alpha-2,3-sialyltransferase)
- EC 2.4.99.6: Transferred entry: 2.4.3.6 (N-acetyllactosaminide alpha-2,3-sialyltransferase)
- EC 2.4.99.7: Transferred entry: 2.4.3.7 (alpha-N-acetylneuraminyl-2,3-beta-galactosyl-1,3-N-acetylgalactosaminide 6-alpha-sialyltransferase)
- EC 2.4.99.8: Transferred entry: 2.4.3.8 (alpha-N-acetylneuraminate alpha-2,8-sialyltransferase)
- EC 2.4.99.9: Transferred entry: 2.4.3.9 (lactosylceramide alpha-2,3-sialyltransferase)
- EC 2.4.99.10: Transferred entry: 2.4.99.6 (Transferred entry: 2.4.3.6)
- EC 2.4.99.11: Transferred entry: 2.4.99.1 (Transferred entry: 2.4.3.1)
- EC 2.4.99.12: lipid IVA 3-deoxy-D-manno-octulosonic acid transferase. a lipid IVA + CMP-3-deoxy-beta-D-manno-octulosonate = an alpha-Kdo-(2->6)-lipid IVA + CMP + H(+)
- EC 2.4.99.13: (Kdo)-lipid IVA 3-deoxy-D-manno-octulosonic acid transferase. an alpha-Kdo-(2->6)-lipid IVA + CMP-3-deoxy-beta-D-manno-octulosonate = an alpha-Kdo-(2->4)-alpha-Kdo-(2->6)-lipid IVA + CMP + H(+)
- EC 2.4.99.14: (Kdo)2-lipid IVA (2-8) 3-deoxy-D-manno-octulosonic acid transferase. alpha-Kdo-(2->4)-alpha-Kdo-(2->6)-lipid IVA (E. coli) + CMP-3-deoxy-beta-D-manno-octulosonate = alpha-Kdo-(2->8)-alpha-Kdo-(2->4)-alpha-Kdo-(2->6)-lipid IVA (E. coli) + CMP + H(+)
- EC 2.4.99.15: (Kdo)3-lipid IVA (2-4) 3-deoxy-D-manno-octulosonic acid transferase. alpha-Kdo-(2->8)-alpha-Kdo-(2->4)-alpha-Kdo-(2->6)-lipid IVA (E. coli) + CMP-3-deoxy-beta-D-manno-octulosonate = alpha-Kdo-(2->8)-[alpha-Kdo-(2->4)]-alpha-Kdo-(2->4)-alpha-Kdo-(2->6)-lipid IVA + CMP + H(+)
- EC 2.4.99.16: starch synthase (maltosyl-transferring). alpha-maltose 1-phosphate + [(1->4)-alpha-D-glucosyl](n) = [(1->4)-alpha-D-glucosyl](n+2) + phosphate
- EC 2.4.99.17: S-adenosylmethionine:tRNA ribosyltransferase-isomerase. 7-aminomethyl-7-carbaguanosine(34) in tRNA + S-adenosyl-L-methionine = epoxyqueuosine(34) in tRNA + adenine + L-methionine + 2 H(+)
- EC 2.4.99.18: dolichyl-diphosphooligosaccharide--protein glycotransferase. a di-trans,poly-cis-dolichyl diphosphooligosaccharide + L-asparaginyl-[protein] = N(4)-(oligosaccharide-(1->4)-N-acetyl-beta-D-glucosaminyl-(1->4)-N-acetyl-beta-D-glucosaminyl)-L-asparaginyl-[protein] + a di-trans,poly-cis-dolichyl diphosphate + H(+)
- EC 2.4.99.19: undecaprenyl-diphosphooligosaccharide--protein glycotransferase. tritrans,heptacis-undecaprenyl diphosphooligosaccharide + [protein]-L-asparagine = tritrans,heptacis-undecaprenyl diphosphate + a glycoprotein with the oligosaccharide chain attached by N-beta-D-glycosyl linkage to protein L-asparagine
- EC 2.4.99.20: 2'-phospho-ADP-ribosyl cyclase/2'-phospho-cyclic-ADP-ribose transferase. nicotinate + NADP(+) = NAADP(+) + nicotinamide
- EC 2.4.99.21: dolichyl-phosphooligosaccharide-protein glycotransferase. an archaeal dolichyl phosphooligosaccharide + [protein]-L-asparagine = an archaeal dolichyl phosphate + a glycoprotein with the oligosaccharide chain attached by N-beta-D-glycosyl linkage to a protein L-asparagine
- EC 2.4.99.22: Transferred entry: 2.4.3.10 (N-acetylglucosaminide alpha-(2,6)-sialyltransferase)
- EC 2.4.99.23: lipopolysaccharide heptosyltransferase I. an alpha-Kdo-(2->4)-alpha-Kdo-(2->6)-lipid A + ADP-L-glycero-beta-D-manno-heptose = an L-alpha-D-Hep-(1->5)-[alpha-Kdo-(2->4)]-alpha-Kdo-(2->6)-lipid A + ADP + H(+)
- EC 2.4.99.24: lipopolysaccharide heptosyltransferase II. an L-alpha-D-Hep-(1->5)-[alpha-Kdo-(2->4)]-alpha-Kdo-(2->6)-lipid A + ADP-L-glycero-beta-D-manno-heptose = an L-alpha-D-Hep-(1->3)-L-alpha-D-Hep-(1->5)-[alpha-Kdo-(2->4)]-alpha-Kdo-(2->6)-lipid A + ADP + H(+)
- EC 2.4.99.25: lipopolysaccharide heptosyltransferase III. an L-alpha-D-Hep-(1->3)-4-O-phospho-L-alpha-D-Hep-(1->5)-[alpha-Kdo-(2->4)]-alpha-Kdo-(2->6)-lipid A + ADP-L-glycero-beta-D-manno-heptose = an L-alpha-D-Hep-(1->7)-L-alpha-D-Hep-(1->3)-4-O-phospho-L-alpha-D-Hep-(1->5)-[alpha-Kdo-(2->4)]-alpha-Kdo-(2->6)-lipid A + ADP + H(+)
- EC 2.4.99.26: O-antigen ligase. a lipid-linked O antigen + a lipid A-core oligosaccharide = a lipopolysaccharide + a polyisoprenyl diphosphate
- EC 2.4.99.27: O-antigen polymerase Wzy. n lipid-linked O-antigen repeat units = a lipid-linked O antigen + (n-1) polyisoprenyl diphosphate
- EC 2.4.99.28: peptidoglycan glycosyltransferase. [GlcNAc-(1->4)-Mur2Ac(oyl-L-Ala-gamma-D-Glu-L-Lys-D-Ala-D-Ala)](n)-di-trans,octa-cis-undecaprenyl diphosphate + beta-D-GlcNAc-(1->4)-Mur2Ac(oyl-L-Ala-gamma-D-Glu-L-Lys-D-Ala-D-Ala)-di-trans,octa-cis-undecaprenyl diphosphate = [GlcNAc-(1->4)-Mur2Ac(oyl-L-Ala-gamma-D-Glu-L-Lys-D-Ala-D-Ala)](n+1)-di-trans,octa-cis-undecaprenyl diphosphate + di-trans,octa-cis-undecaprenyl diphosphate + H(+)
